Organism: Homo sapiens
Source: miRTarBase
Content: experimentally tested microRNA to target interactions; genes are those of the organism named

Weak evidence from HITS-CLIP, PMID 19536157 (7):
PICALM, CUBN, MTHFD1L, RBM41, UBE2W, TNPO3, NIPBL

Weak evidence from HITS-CLIP, PMID 21572407 (1):
- DYNC2LI1 (dynein cytoplasmic 2 light intermediate chain 1)

Weak evidence from HITS-CLIP, PMID 23313552 (6):
CENPQ, GATAD2B, HIPK3, LEPROT, RHOBTB3, SERINC3

Weak evidence from HITS-CLIP, PMID 23824327 (6):
ZNF25, CREB1, GTF2H5, KCNQ3, CXCR6, BROX

Weak evidence from HITS-CLIP, PMID 27418678 (3):
- UQCRFS1 (ubiquinol-cytochrome c reductase, Rieske iron-sulfur polypeptide 1)
- SEMA3E (semaphorin 3E)
- PDP2 (pyruvate dehydrogenase phosphatase catalytic subunit 2)

Weak evidence from PAR-CLIP, HITS-CLIP, PMID 21572407 (1):
- BCL2L11 (BCL2 like 11)

Weak evidence from PAR-CLIP, PMID 20371350 (9):
DSPP, SERTAD3, TFAP2A, CBX6, ELOA, MAP1B, KLHL28, EIF4E, CLDN12

Weak evidence from PAR-CLIP, PMID 21572407 (7):
- CALM1 (calmodulin 1)
- CLSPN (claspin)
- TENT5A (terminal nucleotidyltransferase 5A)
- VANGL2 (VANGL planar cell polarity protein 2)
- LIFR (LIF receptor subunit alpha)
- ZNF146 (zinc finger protein 146)
- GDF11 (growth differentiation factor 11)

Weak evidence from PAR-CLIP, PMID 22012620 (9):
ADO, ANKRD50, BARD1, EXOC8, LRIG3, MAGEL2, POF1B, SYT4, TPR

Weak evidence from PAR-CLIP, PMID 22100165 (3):
- NHS (NHS actin remodeling regulator)
- RIOX2 (ribosomal oxygenase 2)
- SLC35G1 (solute carrier family 35 member G1)

Weak evidence from PAR-CLIP, PMID 22291592 (1):
- ARL6IP6 (ARF like GTPase 6 interacting protein 6)

Weak evidence from PAR-CLIP, PMID 23446348 (4):
- RAN (RAN, member RAS oncogene family)
- FBXL3 (F-box and leucine rich repeat protein 3)
- CREBZF (CREB/ATF bZIP transcription factor)
- TPD52 (tumor protein D52)

Weak evidence from PAR-CLIP, PMID 23592263 (12):
- PDE4D (phosphodiesterase 4D)
- CILK1 (ciliogenesis associated kinase 1)
- TAF1D (TATA-box binding protein associated factor, RNA polymerase I subunit D)
- GNS (glucosamine (N-acetyl)-6-sulfatase)
- CD55 (CD55 molecule (Cromer blood group))
- TOR2A (torsin family 2 member A)
- AGPAT5 (1-acylglycerol-3-phosphate O-acyltransferase 5)
- OTUD4 (OTU deubiquitinase 4)
- CALCR (calcitonin receptor)
- TMED5 (transmembrane p24 trafficking protein 5)
- ZFHX3 (zinc finger homeobox 3)
- TAF13 (TATA-box binding protein associated factor 13)

Weak evidence from PAR-CLIP, PMID 24398324 (1):
- LRATD2 (LRAT domain containing 2)

Weak evidence from PAR-CLIP, PMID 26701625 (1):
- ATG2A (autophagy related 2A)

microRNA: hsa-miR-4760-3p
